Organism: Rattus norvegicus
Assembly: Heterotetramer

Components:
- heme (CHEBI:30413), 4 copies
- Hba1 (Hemoglobin subunit alpha-1/2, UniProt P01946), 2 copies
- Hemoglobin subunit beta-2, UniProt P11517, 2 copies

Evidence: biological system reconstruction evidence based on paralogy evidence used in manual assertion (ECO:0005546)
References: PMID 16765986, PMID 33830076, PMID 7518430, PMID 8292032

Complex: Hemoglobin HbA complex, variant HBB2
Complex Portal accession: CPX-2926
Also called: HBA-HBB2 complex; adult hemoglobin HbA complex variant 2

Adult hemoglobin A (HbA) is located within erythrocytes and is involved in oxygen transport from the lung to the various peripheral tissues.

Properties: Heterotetramer of two alpha chains and two beta chains. Each chain has a heme b group attached to it containing either an Fe2+ or Fe3+ ion. Oxygen only binds to Fe2+ ions, not Fe3+ ions. While CO2 and protons bind directly to the protein chains and therefore do not directly compete with oxygen binding to the heme b groups both molecules have major allosteric effects on oxygen binding.

Gene Ontology: carbon dioxide transport (GO:0015670); oxygen transport (GO:0015671); nitric oxide transport (GO:0030185); hemoglobin complex (GO:0005833); oxygen carrier activity (GO:0005344); nitric oxide binding (GO:0070026); carbon dioxide binding (GO:1902670); oxygen binding (GO:0019825)